Organism: Homo sapiens
Source: UniProt tissue, tissue

Members (3):
KCNE3, TTBK1, USP4

Category: Hippocampal neurons